hsa-miR-1185-1-3p
Homo sapiens, miRTarBase

Content: experimentally tested microRNA to target interactions; genes are those of the organism named

Repressed targets with strong evidence (1):
- SIRT1 (sirtuin 1): Western blotting, Immunoprecipitaion (IP), Immunohistochemistry (IHC), in vitro cullelar assays, qRT-PCR, Flow cytometry; PMID 33046442

Weak evidence from HITS-CLIP, PMID 19536157 (1):
- C1orf52 (chromosome 1 open reading frame 52)

Weak evidence from HITS-CLIP, PMID 23313552 (5):
BACH1, ALDH1A3, ZBTB7A, COPB2, LDLR

Weak evidence from HITS-CLIP, PMID 23706177 (2):
- RS1 (retinoschisin 1)
- DIP2A (DIP2 acetate--CoA ligase A)

Weak evidence from HITS-CLIP, PMID 23824327 (17):
- AFAP1 (actin filament associated protein 1)
- BRPF3 (bromodomain and PHD finger containing 3)
- CASD1 (CAS1 domain sialic acid O acetyltransferase 1)
- CD99 (CD99 molecule (Xg blood group))
- DUSP6 (dual specificity phosphatase 6)
- GPRIN3 (GPRIN family member 3)
- IRS1 (insulin receptor substrate 1)
- MSH6 (mutS homolog 6)
- PAPOLG (poly(A) polymerase gamma)
- PCK1 (phosphoenolpyruvate carboxykinase 1)
- PHKA1 (phosphorylase kinase regulatory subunit alpha 1)
- POLA2 (DNA polymerase alpha 2, accessory subunit)
- PURA (purine rich element binding protein A)
- RUVBL2 (RuvB like AAA ATPase 2)
- STX7 (syntaxin 7)
- USF3 (upstream transcription factor family member 3)
- ZNF585A (zinc finger protein 585A)

Weak evidence from HITS-CLIP, PMID 24374217 (19):
NCOA4, TMOD1, ARCN1, CAPZA2, SLC38A12, CAND1, HERC2, SLC29A1, IAPP, VAT1L, FBXL16, ZMIZ1, LTAP1, PCSK1, LRRC1, STIM2, PFKFB2, FOXA2, ERO1B

Weak evidence from HITS-CLIP, PMID 27418678 (2):
PGK1, LANCL3

Weak evidence from PAR-CLIP, HITS-CLIP, PMID 21572407 (1):
GABRG1

Weak evidence from PAR-CLIP, PMID 20371350 (12):
KANSL1L, MRPL35, MOB4, HSPE1-MOB4, PANK3, MDM2, RPS16, PGGT1B, SET, RNF11, WNK1, DLX2

Weak evidence from PAR-CLIP, PMID 21572407 (17):
GSK3B, ATXN1L, ZNF264, IRF2BP2, AASDHPPT, DSG2, GOLGA7, MBNL1, NCOA7, PCTP, ZNF136, KCNK10, TGFBR2, RBM12B, NR2F2, RAB39B, CDKN1B

Weak evidence from PAR-CLIP, PMID 22012620 (8):
- PPIL3 (peptidylprolyl isomerase like 3)
- ZNF256 (zinc finger protein 256)
- RORA (RAR related orphan receptor A)
- HOXA9 (homeobox A9)
- USP1 (ubiquitin specific peptidase 1)
- DCAF12L2 (DDB1 and CUL4 associated factor 12 like 2)
- TP53INP1 (tumor protein p53 inducible nuclear protein 1)
- BTG1 (BTG anti-proliferation factor 1)

Weak evidence from PAR-CLIP, PMID 22100165 (1):
HAT1

Weak evidence from PAR-CLIP, PMID 23446348 (17):
- CERT1 (ceramide transporter 1)
- NRBF2 (nuclear receptor binding factor 2)
- GRIK3 (glutamate ionotropic receptor kainate type subunit 3)
- TBK1 (TANK binding kinase 1)
- PMAIP1 (phorbol-12-myristate-13-acetate-induced protein 1)
- KLHL15 (kelch like family member 15)
- CREB1 (cAMP responsive element binding protein 1)
- BRMS1L (BRMS1 like transcriptional repressor)
- MYADM (myeloid associated differentiation marker)
- SENP1 (SUMO specific peptidase 1)
- LCOR (ligand dependent nuclear receptor corepressor)
- E2F8 (E2F transcription factor 8)
- IKBKE-AS1 (IKBKE antisense RNA 1)
- ZNF608 (zinc finger protein 608)
- ARID1B (AT-rich interaction domain 1B)
- TSPAN2 (tetraspanin 2)
- PCMTD1 (protein-L-isoaspartate (D-aspartate) O-methyltransferase domain containing 1)

Weak evidence from PAR-CLIP, PMID 23592263 (11):
- ARAP2 (ArfGAP with RhoGAP domain, ankyrin repeat and PH domain 2)
- EML4 (EMAP like 4)
- KIF13A (kinesin family member 13A)
- MAP2K4 (mitogen-activated protein kinase kinase 4)
- MAX (MYC associated transcriptional regulator X)
- MTFR1 (mitochondrial fission regulator 1)
- SESN3 (sestrin 3)
- SF3B3 (splicing factor 3b subunit 3)
- SHOC2 (SHOC2 leucine rich repeat scaffold protein)
- SRI (sorcin)
- ZFX (zinc finger protein X-linked)

Weak evidence from PAR-CLIP, PMID 26701625 (2):
- FOXJ2 (forkhead box J2)
- HNRNPU (heterogeneous nuclear ribonucleoprotein U)

Weak evidence from PAR-CLIP, PMID 27292025 (2):
- MTURN (maturin, neural progenitor differentiation regulator homolog)
- SMAD2 (SMAD family member 2)
